ANP32E: pathway-derived functional interactions
Reactome functional interaction network. Organism: Homo sapiens.

- ANP32E is acted on by [expression control] IRF3, NFYA, TAF1.